Pathway figure: Mitochondrial regulation of HSCs
Paper: Mitochondrial Role in Stemness and Differentiation of Hematopoietic Stem Cells. Luena Papa, et al. Stem Cells Int. 2019;2019:4067162. PMC6381553, F1

Caption: Mitochondrial regulation of HSCs. HSCs exhibit an immature mitochondrial network with globular mitochondria and primitive cristae. They rely heavily on glycolysis and display a low metabolic profile and OxPHOS activity accompanied by low mitochondrial ROS levels, mass, and membrane potential. During transition from quiescent to active cycling, HSCs increase their mitochondrial activity and potential to meet the increased demands of cycling cells for energy and metabolic bioproducts. During active cycling and divisions, suppression of the mitochondrial activity and activation of the p53 pathway are however required for HSCs to retain their self-renewing potential. By contrast, more committed progenitors display a mature mitochondrial network with the tubular mitochondria filled with a high number of regular cristae. Moreover, they exhibit high mitochondrial OxPHOS activity accompanied by high membrane potential, ROS generation, and mass. Ex vivo reprograming of more committed progenitors to actively dividing HSCs and their expansion are tightly linked to remodeling of a primitive mitochondrial network with low mitochondrial OxPHOS activity, increased glycolysis, and activation of the p53 pathway.
